A KEGG ortholog group

[Functional classification]
- KEGG Orthology (KO) > Brite Hierarchies > Protein families: genetic information processing > Transcription factors
- Transcription factors > Eukaryotic type > Helix-turn-helix > Homeo domain LIM

The ortholog described above: insulin gene enhancer protein ISL-2
KEGG ortholog K18492
Symbol: ISL2

[Genes in model organisms]
- Homo sapiens (human): ISL2
- Mus musculus (house mouse): Isl2
- Rattus norvegicus (rat): Isl2
- Danio rerio (zebrafish): isl2b, isl2a

[References]
- Gong Z et al. Presence of isl-1-related LIM domain homeobox genes in teleost and their similar patterns of expression in brain and spinal cord. J Biol Chem 270:3335-45 (1995) PMID:7852419
